transmembrane protease serine 6
KEGG ortholog K09637
Symbol: TMPRSS6
EC: 3.4.21.-

[Diseases]
  Iron-refractory iron deficiency anemia (H01278)

[Functional classification]
  KEGG Orthology (KO) > Brite Hierarchies > Protein families: metabolism > Peptidases and inhibitors
  Peptidases and inhibitors > Serine peptidases > Family S1: chymotrypsin family

[Genes in model organisms]
  Homo sapiens (human): TMPRSS6
  Mus musculus (house mouse): Tmprss6
  Rattus norvegicus (rat): Tmprss6
  Danio rerio (zebrafish): tmprss6

[References]
  Velasco G et al. Matriptase-2, a membrane-bound mosaic serine proteinase predominantly expressed in human liver and showing degrading activity against extracellular matrix proteins. J Biol Chem 277:37637-46 (2002) doi:10.1074/jbc.M203007200
  Finberg KE et al. Mutations in TMPRSS6 cause iron-refractory iron deficiency anemia (IRIDA). Nat Genet 40:569-71 (2008) doi:10.1038/ng.130
